Organism: Homo sapiens
Source: PhosphoSitePlus regulatory sites

Modified sites with a known effect (1):
- S372 phosphorylation: RRQAESLsLTREVSQ | function: intracellular localization; protein conformation | process: autophagy, altered | PMID 26755742; 28712572

Protein: PCM1 (pericentriolar material 1)
Protein type: Cell cycle regulation; Oncoprotein
UniProt: Q15154
